Pathway figure: GAL Regulon in the Yeast S. cerevisiae is Highly Evolvable via Acquisition in the Coding Regions of the Regulatory Elements of the Network
Paper: GAL Regulon in the Yeast S. cerevisiae is Highly Evolvable via Acquisition in the Coding Regions of the Regulatory Elements of the Network. Rajeshkannan, et al. Front Mol Biosci. 2022;9:801011. PMC8964464, F1
Candidate Homo sapiens genes, from OCR of the figure and alias matching: LGALS3, PRDM16, MEI1, LGALS1, VPS4B, LGALS7, LGALS7B, EIF3M, GAL, GALP, CLC

Caption: Schematic of galactose and glucose metabolic pathway in Yeast. Blue box highlighted the regulatory network pathway of GAL genes. Glucose as a primary carbon resource, suppress the GAL genes through Mig1 protein. In the presence of galactose and in the absence of glucose, GAL4 protein activates the GAL genes.
